Organism: Rhodospirillum rubrum (strain ATCC 11170 / ATH 1.1.1 / DSM 467 / LMG 4362 / NCIMB 8255 / S1)

Sub-pathway: dUMP from dCTP (dUTP route)
Step 1 of 2: dCTP deaminase, gene dcd (Rru_A2794), UniProt Q2RQK4, EC 3.5.4.13
  dCTP + H2O + H(+) = dUTP + NH4(+) [RHEA:22680]
  Function: Catalyzes the deamination of dCTP to dUTP.
  Evidence for the pathway: by sequence model

Pathway: dUMP biosynthesis (pyrimidine metabolism) in Rhodospirillum rubrum (strain ATCC 11170 / ATH 1.1.1 / DSM 467 / LMG 4362 / NCIMB 8255 / S1).
